Endosulfan
Eisenia andrei, Comparative Toxicogenomics Database, MeSH D004726

Endosulfan results in decreased activity of protein:
- ACHE (PMID 23666323)

Endosulfan results in increased activity of protein:
- CAT (PMID 23666323)

Interactions in context:
- metolachlor promotes the reaction [Endosulfan results in decreased activity of ACHE protein] (PMID 23666323)

Effects on cell and tissue processes:
- Endosulfan results in increased glutathione transferase activity (PMID 23666323)
